Causal activity model. Organism: Mus musculus.

1. activity of Prr7 [PMID 27657535]
   part of: T cell differentiation (occurs in thymus; results in acquisition of features of CD4-positive, alpha-beta thymocyte) [PMID 27657535]

Gene products: Prr7

Model: mouse-Prr7